Organism: Medicago truncatula (Barrel medic) (Medicago tribuloides)

Sub-pathway: glutathione from L-cysteine and L-glutamate
Step 1 of 2: Glutamate--cysteine ligase, chloroplastic, gene GSH1, UniProt Q9ZNX6, EC 6.3.2.2
  L-cysteine + L-glutamate + ATP = gamma-L-glutamyl-L-cysteine + ADP + phosphate + H(+) [RHEA:13285]
  Location: Plastid, chloroplast

Pathway: glutathione biosynthesis (sulfur metabolism) in Medicago truncatula (Barrel medic) (Medicago tribuloides).
